A KEGG ortholog group

[Reactions catalysed]
  5-Aminolevulinate <=> (S)-4-Amino-5-oxopentanoate (R02272)

[Pathways]
  Porphyrin metabolism (map00860)
  Metabolic pathways (map01100)
  Biosynthesis of secondary metabolites (map01110)
  Microbial metabolism in diverse environments (map01120)
  Biosynthesis of cofactors (map01240)

[Modules]
  Heme biosynthesis, plants and bacteria, glutamate => heme (M00121)
  Siroheme biosynthesis, glutamyl-tRNA => siroheme (M00846)
  Heme biosynthesis, bacteria, glutamyl-tRNA => coproporphyrin III => heme (M00926)

[Functional classification]
  KEGG Orthology (KO) > Brite Hierarchies > Protein families: metabolism > Amino acid related enzymes
  Enzymes > 5. Isomerases > 5.4  Intramolecular transferases > 5.4.3  Transferring amino groups > 5.4.3.8  this ortholog
  Amino acid related enzymes > Aminotransferase (transaminase) > Class III

Name of this ortholog: glutamate-1-semialdehyde 2,1-aminomutase
KEGG ortholog K01845
Symbol: hemL
EC: 5.4.3.8

[Genes in model organisms]
  Arabidopsis thaliana (thale cress): GSA2, GSA1
  Escherichia coli K-12 MG1655: hemL
  Bacillus subtilis subsp. subtilis 168: gsaB, hemL
  Schizosaccharomyces pombe (fission yeast): SPOM_SPCC417.11C
  Oryza sativa japonica (Japanese rice): GSA
  Mycobacterium tuberculosis H37Rv: hemL
  Pseudomonas aeruginosa PAO1: hemL, PA4088, PA5523
  Synechocystis sp. PCC 6803: hemL

[Cross-references]
  COG: COG0001
  GO: 0042286

[References]
  Johansson P and Hederstedt L. Organization of genes for tetrapyrrole biosynthesis in gram--positive bacteria. Microbiology 145 ( Pt 3):529-38 (1999) doi:10.1099/13500872-145-3-529
  Ilag LL et al. Light regulation of chlorophyll biosynthesis at the level of 5-aminolevulinate formation in Arabidopsis. Plant Cell 6:265-75 (1994) PMID:7908550
